Organism: Streptococcus pneumoniae (strain 70585)

Member: D-alanine--D-alanyl carrier protein ligase, gene dltA (SP70585_2304), UniProt C1CB20, EC 6.2.1.54
  holo-[D-alanyl-carrier protein] + D-alanine + ATP = D-alanyl-[D-alanyl-carrier protein] + AMP + diphosphate [RHEA:55132]
  Location: Cytoplasm
  Function: Catalyzes the first step in the D-alanylation of lipoteichoic acid (LTA), the activation of D-alanine and its transfer onto the D-alanyl carrier protein (Dcp) DltC. In an ATP-dependent two-step reaction, forms a high energy D-alanyl-AMP intermediate, followed by transfer of the D-alanyl residue as a thiol ester to the phosphopantheinyl prosthetic group of the Dcp. D-alanylation of LTA plays an important role in modulating the properties of the cell wall in Gram-positive bacteria, influencing the net charge of the cell wall.
  Evidence for the pathway: by sequence model
Member: D-alanyl carrier protein, gene dltC (SP70585_2301), UniProt C1CB19
  Location: Cytoplasm
  Function: Carrier protein involved in the D-alanylation of lipoteichoic acid (LTA). The loading of thioester-linked D-alanine onto DltC is catalyzed by D-alanine--D-alanyl carrier protein ligase DltA. The DltC-carried D-alanyl group is further transferred to cell membrane phosphatidylglycerol (PG) by forming an ester bond, probably catalyzed by DltD. D-alanylation of LTA plays an important role in modulating the properties of the cell wall in Gram-positive bacteria, influencing the net charge of the cell wall.
  Evidence for the pathway: by sequence model

Pathway: lipoteichoic acid biosynthesis (cell wall biogenesis) in Streptococcus pneumoniae (strain 70585).
